A KEGG BRITE hierarchy (part 28 of 34)

## 3. Hydrolase reactions
      R07082 Benzo[a]pyrene-7,8-oxide + H2O  Benzo[a]pyrene-7,8-dihydrodiol
      R09410 Aflatoxin B1-exo-8,9-epoxide + H2O  Aflatoxin B1 diol
      R09417 1a,11b-Dihydro-4,9-dimethylbenz[a]anthra[3,4-b]oxirene + H2O  trans-3,4-Dihydro-3,4-dihydroxy-7,12-dimethylbenz[a]anthracene
      R09443 7,12-Dimethylbenz[a]anthracene 5,6-oxide + H2O  trans-5,6-Dihydro-5,6-dihydroxy-7,12-dimethylbenz[a]anthracene
    3.3.2.10
      R02822 Epoxide + H2O  Glycol
      R05842 Ethylene oxide + H2O  Ethylene glycol
      R07108 14,15-EET + H2O  14,15-DHET
      R07109 11,12-EET + H2O  11,12-DHET
      R07110 8,9-EET + H2O  8,9-DHET
      R07111 5,6-EET + H2O  5,6-DHET
    3.3.2.11
      R04792 Cholesterol-5beta,6beta-epoxide + H2O  3beta,5alpha,6beta-Cholestanetriol
      R07597 Cholesterol-5alpha,6alpha-epoxide + H2O  3beta,5alpha,6beta-Cholestanetriol
    3.3.2.12
      R09836 2-Oxepin-2(3H)-ylideneacetyl-CoA + H2O  3-Oxo-5,6-dehydrosuberyl-CoA semialdehyde
    3.3.2.13
      R10583 Chorismate + H2O  (4R,5R)-4,5-Dihydroxycyclohexa-1(6),2-diene-1-carboxylate + Pyruvate
    3.3.2.14
      R11189 2,4-Dinitroanisole + H2O  Methanol + 2,4-Dinitrophenol
    3.3.2.15
      R11463 2-Amino-2-deoxyisochorismate + H2O  (5S,6S)-6-Amino-5-hydroxycyclohexa-1,3-diene-1-carboxylate + Pyruvate
    3.3.2.-
      R04791 5,6beta-Epoxy-5beta-cholestane + H2O  5alpha-Cholestan-5alpha,6beta-diol
      R04794 5,6alpha-Epoxy-5alpha-cholestane + H2O  5alpha-Cholestan-5alpha,6beta-diol
      R05658 Phenanthrene-9,10-oxide + H2O  trans-9(S),10(S)-Dihydrodiolphenanthrene
      R07031 5,6-Epoxytetraene + H2O  Lipoxin A4
      R07032 5,6-Epoxytetraene + H2O  Lipoxin B4
      R07037 Hepoxilin B3 + H2O  Trioxilin B3
      R07121 12(13)-EpOME + H2O  12,13-DHOME
      R07122 9(10)-EpOME + H2O  9,10-DHOME
      R08314 Carbamazepine-10,11-epoxide + H2O  Dihydroxycarbazepine
      R09168 Pyrene-4,5-oxide + H2O  trans-4,5-Dihydroxy-4,5-dihydropyrene
      R09211 Benzo[a]pyrene-11,12-epoxide + H2O  Benzo[a]pyrene-trans-11,12-dihydrodiol
      R09464 9,10-Epoxy-18-hydroxystearate + H2O  9,10,18-Trihydroxystearate
      R09465 9,10-Epoxystearate + H2O  9,10-Dihydroxystearate
3.4 Acting on peptide bonds (peptidases)
  3.4.11 Aminopeptidases
    3.4.11.1
      R00899 Cys-Gly + H2O  L-Cysteine + Glycine
      R04951 R-S-Cysteinylglycine + H2O  S-Substituted L-cysteine + Glycine
    3.4.11.2
      R00899 Cys-Gly + H2O  L-Cysteine + Glycine
      R04951 R-S-Cysteinylglycine + H2O  S-Substituted L-cysteine + Glycine
    3.4.11.5
      R00135 Peptide + H2O  L-Proline + Peptide
    3.4.11.23
      R00899 Cys-Gly + H2O  L-Cysteine + Glycine
      R04951 R-S-Cysteinylglycine + H2O  S-Substituted L-cysteine + Glycine
  3.4.13 Dipeptidases
    3.4.13.4
      R00911 beta-Alanyl-L-lysine + H2O  beta-Alanine + L-Lysine
      R03935 beta-Alanyl-L-arginine + H2O  beta-Alanine + Amino acid(Arg-)
    3.4.13.5
      R03288 beta-Alanyl-N(pi)-methyl-L-histidine + H2O  beta-Alanine + N(pi)-Methyl-L-histidine
    3.4.13.12
      R00657 Aminoacyl-L-methionine + H2O  L-Methionine
    3.4.13.18
      R01166 Carnosine + H2O  beta-Alanine + L-Histidine
      R01992 Homocarnosine + H2O  4-Aminobutanoate + L-Histidine
    3.4.13.20
      R01166 Carnosine + H2O  beta-Alanine + L-Histidine
      R03288 beta-Alanyl-N(pi)-methyl-L-histidine + H2O  beta-Alanine + N(pi)-Methyl-L-histidine
      R01992 Homocarnosine + H2O  4-Aminobutanoate + L-Histidine
    3.4.13.22
      R07651 D-Alanyl-D-alanine + H2O  2 D-Alanine
    3.4.13.23
      R12514 R-S-Cysteinylglycine + H2O  L-Cysteine-S-conjugate + Glycine
    3.4.13.-
      R00899 Cys-Gly + H2O  L-Cysteine + Glycine
      R04951 R-S-Cysteinylglycine + H2O  S-Substituted L-cysteine + Glycine
  3.4.14 Dipeptidyl-peptidases and tripeptidyl-peptidases
    3.4.14.13
      R11190 L-Alanyl-gamma-D-glutamyl-L-lysine + H2O  L-Alanyl-D-glutamate + L-Lysine
    3.4.14.14
      R12801 C-Terminal [mycofactocin precursor peptide]-glycyl-3-amino-5-[(4-hydroxyphenyl)methyl]-4,4-dimethylpyrrolidin-2-one + H2O  C-Terminal [mycofactocin precursor peptide]-glycine + 3-Amino-5-[(4-hydroxyphenyl)methyl]-4,4-dimethylpyrrolidin-2-one
  3.4.15 Peptidyl-dipeptidases
    3.4.15.6
      R09722 [L-Asp(4-L-Arg)]n+1(n) + H2O  [L-Asp(4-L-Arg)]n(n-1) + L-Asp(4-L-Arg)
  3.4.17 Metallocarboxypeptidases
    3.4.17.8
      R08850 UDP-N-acetylmuramoyl-L-alanyl-D-glutamyl-6-carboxy-L-lysyl-D-alanyl-D-alanine + H2O  UDP-N-acetylmuramoyl-L-alanyl-D-gamma-glutamyl-meso-2,6-diaminopimeloyl-D-alanine + D-Alanine
      R04611 UDPMurNAc(oyl-L-Ala-D-gamma-Glu-L-Lys-D-Ala-D-Ala) + H2O  UDP-N-acetylmuramoyl-L-alanyl-D-glutamyl-L-lysyl-D-alanine + D-Alanine
    3.4.17.21
      R10687 N-Acetylaspartylglutamate + H2O  N-Acetyl-L-aspartate + L-Glutamate
      R10688 N-Acetylaspartylglutamylglutamate + H2O  N-Acetylaspartylglutamate + L-Glutamate
    3.4.17.23
      R09535 Angiotensin II + H2O  Angiotensin (1-7) + L-Phenylalanine
    3.4.17.25
      R12941 R-S-Glutathione + H2O  [Gamma-glutamyl-L-cysteine]-S-conjugate + Glycine
  3.4.19 Omega peptidases
    3.4.19.9
      R04242 THF-polyglutamate + (n-1) H2O  Tetrahydrofolate + (n-1) L-Glutamate
    3.4.19.12
      R02418 Ubiquitin C-terminal thiolester + H2O  Ubiquitin + Thiol
    3.4.19.13
      R00494 Glutathione + H2O  Cys-Gly + L-Glutamate
    3.4.19.14
      R09875 Leukotriene C4 + H2O  Leukotriene D4 + L-Glutamate
    3.4.19.16
      R11792 (E)-1-(Glutathione-S-yl)-omega-(methylthio)alkylhydroximate + H2O  (E)-1-(L-Cysteinylglycine-S-yl)-N-hydroxy-omega-(methylsulfanyl)alkane-1-imine + L-Glutamate
      R11793 S-[(E)-N-Hydroxy(indol-3-yl)acetimidoyl]-L-glutathione + H2O  (E)-1-(L-Cysteinylglycine-S-yl)-N-hydroxy-2-(1H-indol-3-yl)ethane-1-imine + L-Glutamate
      R11794 (Glutathione-S-yl)(1H-indol-3-yl)acetonitrile + H2O  (L-Cysteinylglycine-S-yl)(1H-indol-3-yl)acetonitrile + L-Glutamate
      R11795 S-[(Z)-N-Hydroxy(phenyl)acetimidoyl]-L-glutathione + H2O  (Z)-1-(L-Cysteinylglycine-S-yl)-N-hydroxy-2-phenylethane-1-imine + L-Glutamate
  3.4.22
    3.4.22.-
      R09845 S-Farnesyl protein + H2O  Protein C-terminal S-farnesyl-L-cysteine + Peptide
  3.4.24 Metalloendopeptidases
    3.4.24.84
      R09845 S-Farnesyl protein + H2O  Protein C-terminal S-farnesyl-L-cysteine + Peptide
  3.4.- Acting on peptide bonds (peptidases)
    3.4.-.-
      R04313 N6,N6,N6-Trimethyl-L-lysine + 2 Protein  Protein N6,N6,N6-trimethyl-L-lysine + 2 H2O
      R04869 Biocytin + 2 Peptide  Holo-[carboxylase] + 2 H2O
      R10891 Tabtoxin + H2O  Tabtoxinine-beta-lactam + L-Threonine
3.5 Acting on carbon-nitrogen bonds, other than peptide bonds
  3.5.1 In linear amides
    3.5.1.1
      R00485 L-Asparagine + H2O  L-Aspartate + Ammonia
      R06134 Amide + H2O  Carboxylate + Ammonia
    3.5.1.2
      R00256 L-Glutamine + H2O  L-Glutamate + Ammonia
      R01579 D-Glutamine + H2O  D-Glutamate + Ammonia
      R06134 Amide + H2O  Carboxylate + Ammonia
    3.5.1.3
      R03804 Monoamide of dicarboxylate + H2O  Dicarboxylate + Ammonia
      R00269 2-Oxoglutaramate + H2O  2-Oxoglutarate + Ammonia
      R00348 2-Oxosuccinamate + H2O  Oxaloacetate + Ammonia
      R06134 Amide + H2O  Carboxylate + Ammonia
    3.5.1.4
      R03909 Monocarboxylic acid amide + H2O  Carboxylate + Ammonia
      R00321 Acetamide + H2O  Acetate + Ammonia
      R02540 2-Phenylacetamide + H2O  Phenylacetic acid + Ammonia
      R03096 (Indol-3-yl)acetamide + H2O  Indole-3-acetate + Ammonia
      R03180 4-Guanidinobutanamide + H2O  4-Guanidinobutanoate + Ammonia
      R05551 Acrylic acid + Ammonia  Acrylamide + H2O
      R05590 Benzamide + H2O  Benzoate + Ammonia
      R06134 Amide + H2O  Carboxylate + Ammonia
    3.5.1.5
      R12185 Ammonia + HCO3-  Carbamate + H2O
      R13420 Urea + 2 H2O  HCO3- + 2 Ammonia
      R13421 Urea + H2O  Carbamate + Ammonia
      R00131 Urea + H2O  CO2 + 2 Ammonia
      R06134 Amide + H2O  Carboxylate + Ammonia
    3.5.1.6
      R00905 3-Ureidopropionate + H2O  beta-Alanine + CO2 + Ammonia
      R04666 (R)-3-Ureidoisobutyrate + H2O  (R)-3-Amino-2-methylpropanoate + CO2 + Ammonia
      R06134 Amide + H2O  Carboxylate + Ammonia
      R08228 alpha-Fluoro-beta-ureidopropionic acid + H2O  alpha-Fluoro-beta-alanine + CO2 + Ammonia
    3.5.1.7
      R00484 N-Carbamoyl-L-aspartate + H2O  L-Aspartate + CO2 + Ammonia
    3.5.1.8
      R00526 N-Formyl-L-aspartate + H2O  Formate + L-Aspartate
    3.5.1.9
      R01959 L-Formylkynurenine + H2O  Formate + L-Kynurenine
      R00988 Formylanthranilate + H2O  Formate + Anthranilate
      R04911 5-Hydroxy-N-formylkynurenine + H2O  5-Hydroxykynurenine + Formate
    3.5.1.10
      R00944 10-Formyltetrahydrofolate + H2O  Formate + Tetrahydrofolate
    3.5.1.11
      R02170 Penicillin + H2O  Carboxylate + 6-Aminopenicillanate
      R04103 Penicillin G + H2O  6-Aminopenicillanate + Phenylacetic acid
    3.5.1.12
      R01077 Biocytin + H2O  Biotin + L-Lysine
    3.5.1.13
      R01862 Anilide + H2O  Carboxylate + Aniline
    3.5.1.14
      R01263 N-Acyl-L-amino acid + H2O  Carboxylate + L-Amino acid
      R10553 S-Substituted N-acetyl-L-cysteine + H2O  S-Substituted L-cysteine + Acetate
      R00669 N-Acetylornithine + H2O  Acetate + L-Ornithine
    3.5.1.15
      R00546 N-Acyl-L-aspartate + H2O  Carboxylate + L-Aspartate
      R00488 N-Acetyl-L-aspartate + H2O  Acetate + L-Aspartate
      R00526 N-Formyl-L-aspartate + H2O  Formate + L-Aspartate
    3.5.1.16
      R00669 N-Acetylornithine + H2O  Acetate + L-Ornithine
      R09107 N-Acetyl-L-citrulline + H2O  Acetate + L-Citrulline
    3.5.1.17
      R00545 N6-Acyl-L-lysine + H2O  Carboxylate + L-Lysine
      R00458 N6-Acetyl-L-lysine + H2O  Acetate + L-Lysine
      R04174 6-Acetamido-2-oxohexanoate + H2O  Acetate + 6-Amino-2-oxohexanoate
    3.5.1.18
      R02734 N-Succinyl-LL-2,6-diaminoheptanedioate + H2O  Succinate + LL-2,6-Diaminoheptanedioate
    3.5.1.19
      R01268 Nicotinamide + H2O  Nicotinate + Ammonia
      R06134 Amide + H2O  Carboxylate + Ammonia
    3.5.1.20
      R00665 L-Citrulline + H2O  L-Ornithine + CO2 + Ammonia
      R06134 Amide + H2O  Carboxylate + Ammonia
    3.5.1.21
      R00909 N-Acetyl-beta-alanine + H2O  Acetate + beta-Alanine
    3.5.1.22
      R02474 Pantothenate + H2O  (R)-Pantoate + beta-Alanine
    3.5.1.23
      R01493 N-Acylsphingosine + H2O  Carboxylate + Sphingosine
      R01494 N-Acylsphingosine + H2O  Fatty acid + Sphingosine
      R06518 Dihydroceramide + H2O  Fatty acid + Sphinganine
      R06528 Phytoceramide + H2O  Fatty acid + Phytosphingosine
    3.5.1.24
      R05835 Glycocholate + H2O  Cholic acid + Glycine
      R02797 Taurocholate + H2O  Cholic acid + Taurine
      R03975 Glycochenodeoxycholate + H2O  Chenodeoxycholate + Glycine
      R03977 Taurochenodeoxycholate + H2O  Chenodeoxycholate + Taurine
      R04486 Glycodeoxycholate + H2O  Deoxycholic acid + Glycine
      R04487 Taurodeoxycholate + H2O  Deoxycholic acid + Taurine
    3.5.1.25
      R02059 N-Acetyl-D-glucosamine 6-phosphate + H2O  D-Glucosamine 6-phosphate + Acetate
    3.5.1.26
      R03421 N4-(Acetyl-beta-D-glucosaminyl)asparagine + H2O  N-Acetyl-beta-D-glucosaminylamine + L-Aspartate
    3.5.1.28
      R04112 N-Acetylmuramoyl-Ala + H2O  N-Acetylmuramate + L-Alanine
    3.5.1.29
      R01649 2-(Acetamidomethylene)succinate + 2 H2O  Acetate + Succinate semialdehyde + Ammonia + CO2
      R06134 Amide + H2O  Carboxylate + Ammonia
    3.5.1.30
      R02273 5-Aminopentanamide + H2O  5-Aminopentanoate + Ammonia
      R06134 Amide + H2O  Carboxylate + Ammonia
    3.5.1.31
      R00653 N-Formylmethionine + H2O  Formate + L-Methionine
    3.5.1.32
      R01424 Hippurate + H2O  Benzoate + Glycine
    3.5.1.33
      R01200 N-Acetyl-D-glucosamine + H2O  D-Glucosamine + Acetate
    3.5.1.35
      R01579 D-Glutamine + H2O  D-Glutamate + Ammonia
      R06134 Amide + H2O  Carboxylate + Ammonia
    3.5.1.36
      R01587 N-Methyl-2-oxoglutaramate + H2O  Methylamine + 2-Oxoglutarate
    3.5.1.38
      R00256 L-Glutamine + H2O  L-Glutamate + Ammonia
      R00485 L-Asparagine + H2O  L-Aspartate + Ammonia
      R01579 D-Glutamine + H2O  D-Glutamate + Ammonia
      R06134 Amide + H2O  Carboxylate + Ammonia
    3.5.1.39
      R03620 N-Methylhexanamide + H2O  Hexanoic acid + Methylamine
    3.5.1.40
      R01425 Benzoylagmatine + H2O  Benzoate + Agmatine
    3.5.1.41
      R02333 Chitin + n H2O  Chitosan + n Acetate
      R06241 beta-1,4-Poly-N-acetyl-D-glucosamine + n H2O  Chitosan + n Acetate
    3.5.1.42
      R02322 Nicotinamide D-ribonucleotide + H2O  Nicotinate D-ribonucleotide + Ammonia
      R06134 Amide + H2O  Carboxylate + Ammonia
    3.5.1.43
      R04341 alpha-N-Peptidyl-L-glutamine + H2O  alpha-N-Peptidyl-L-glutamate + Ammonia
      R06134 Amide + H2O  Carboxylate + Ammonia
    3.5.1.44
      R02622 Protein glutamine + H2O  Protein glutamate + Ammonia
      R06134 Amide + H2O  Carboxylate + Ammonia
    3.5.1.46
      R00059 N-(6-Aminohexanoyl)-6-aminohexanoate + H2O  2 6-Aminohexanoate
      R10975 [N-(6-Aminohexanoyl)]n(n) + H2O  [N-(6-Aminohexanoyl)]n(n-1) + 6-Aminohexanoate
      R10979 [N-(6-Aminohexanoyl)]n  N-(6-Aminohexanoyl)-6-aminohexanoate
    3.5.1.47
      R02733 N6-Acetyl-LL-2,6-diaminoheptanedioate + H2O  Acetate + LL-2,6-Diaminoheptanedioate
    3.5.1.48
      R07300 N8-Acetylspermidine + H2O  Acetate + Spermidine
    3.5.1.49
      R00524 Formamide + H2O  Formate + Ammonia
    3.5.1.50
      R02938 Pentanamide + H2O  Pentanoate + Ammonia
    3.5.1.51
      R04056 4-Acetamidobutanoyl-CoA + H2O  Acetate + 4-Aminobutanoyl-CoA
    3.5.1.52
      R08707 4-N-(N-Acetyl-D-glucosaminyl)-protein + H2O  N-Acetyl-beta-D-glucosaminylamine + Peptide L-aspartate
    3.5.1.53
      R01152 N-Carbamoylputrescine + H2O  Putrescine + CO2 + Ammonia
    3.5.1.54
      R00005 Urea-1-carboxylate + H2O  2 CO2 + 2 Ammonia
    3.5.1.55
      R02040 N-Long-chain-fatty-acyl-L-glutamate + H2O  Long-chain carboxylate + L-Glutamate
    3.5.1.56
      R02509 N,N-Dimethylformamide + H2O  Dimethylamine + Formate
    3.5.1.57
      R00682 L-Tryptophanamide + H2O  L-Tryptophan + Ammonia
    3.5.1.58
      R02551 N-Benzyloxycarbonylglycine + H2O  Benzyl alcohol + CO2 + Glycine
    3.5.1.59
      R01563 N-Carbamoylsarcosine + H2O  Sarcosine + CO2 + Ammonia
    3.5.1.60
      R02041 N-(Long-chain-acyl)ethanolamine + H2O  Long-chain carboxylate + Ethanolamine
    3.5.1.62
      R01156 N-Acetylputrescine + H2O  Acetate + Putrescine
    3.5.1.63
      R01987 4-Aminobutanoate + Acetate  4-Acetamidobutanoate + H2O
      R02276 5-Acetamidopentanoate + H2O  Acetate + 5-Aminopentanoate
    3.5.1.64
      R02552 N(alpha)-Benzyloxycarbonyl-L-leucine + H2O  Benzyl alcohol + CO2 + L-Leucine
    3.5.1.65
      R02930 N5-Ethyl-L-glutamine + H2O  L-Glutamate + Ethylamine
    3.5.1.66
      R04397 2-(Hydroxymethyl)-3-(acetamidomethylene)succinate + 2 H2O  Acetate + 2-(Hydroxymethyl)-4-oxobutanoate + Ammonia + CO2
    3.5.1.67
      R02712 4-Methylene-L-glutamine + H2O  4-Methylene-L-glutamate + Ammonia
    3.5.1.68
      R00525 N-Formyl-L-glutamate + H2O  Formate + L-Glutamate
    3.5.1.71
      R03579 N-Feruloylglycine + H2O  Ferulate + Glycine
    3.5.1.72
      R04113 N-Benzoyl-D-arginine-4-nitroanilide + H2O  N-Benzoyl-D-arginine + 4-Nitroaniline
    3.5.1.73
      R01922 L-Carnitinamide + H2O  L-Carnitine + Ammonia + H+
    3.5.1.74
      R03977 Taurochenodeoxycholate + H2O  Chenodeoxycholate + Taurine
    3.5.1.75
      R02359 Urethane + H2O  Ethanol + CO2 + Ammonia
    3.5.1.76
      R04727 N-Acetylarylalkylamine + H2O  Arylalkylamine + Acetate
    3.5.1.77
      R02190 N-Carbamoyl-D-amino acid + H2O  D-Amino acid + Ammonia + CO2
    3.5.1.78
      R01918 Glutathionylspermidine + H2O  Glutathione + Spermidine
    3.5.1.79
      R05167 Phthalylamide + H2O  Phthalate + Amine
    3.5.1.81
      R02192 N-Acyl-D-amino acid + H2O  Carboxylate + D-Amino acid
    3.5.1.82
      R01581 N-Acyl-D-glutamate + H2O  Carboxylate + D-Glutamate
    3.5.1.83
      R02182 N-Acyl-D-aspartate + H2O  Carboxylate + D-Aspartate
    3.5.1.84
      R05563 Biuret + H2O  Urea-1-carboxylate + Ammonia
    3.5.1.85
      R07301 N-(2-Phenylethyl)-acetamide + H2O  Phenethylamine + Acetate
    3.5.1.86
      R05783 (R)-Mandelamide + H2O  (R)-Mandelate + Ammonia
    3.5.1.87
      R05782 N-Carbamoyl-L-amino acid + H2O  L-Amino acid + Ammonia + CO2
      R00254 L-Glutamate + Ammonia + CO2  N-Carbamyl-L-glutamate + H2O
    3.5.1.88
      R05635 Formyl-L-methionyl peptide + H2O  Methionyl peptide + Formate
      R04268 N-Formyl-L-methionylaminoacyl-tRNA + H2O  Formate + L-Methionylaminoacyl-tRNA
    3.5.1.89
      R03482 N-Acetyl-D-glucosaminylphosphatidylinositol + H2O  6-(alpha-D-Glucosaminyl)-1-phosphatidyl-1D-myo-inositol + Acetate
      R05917 G00143 + H2O  G00144 + Acetate
    3.5.1.90
      R05226 Adenosyl cobyrinate hexaamide + (R)-1-Aminopropan-2-ol  Adenosyl cobinamide + H2O
    3.5.1.91
      R07303 N-Benzylformamide + H2O  Formate + Benzylamine
    3.5.1.92
      R02973 Pantetheine + H2O  Pantothenate + Cysteamine
    3.5.1.93
      R07402 (7R)-7-(4-Carboxybutanamido)cephalosporanate + H2O  7-Aminocephalosporanic acid + Glutarate
    3.5.1.94
      R07419 4-(L-gamma-Glutamylamino)butanoate + H2O  4-Aminobutanoate + L-Glutamate
    3.5.1.95
      R07629 3-Oxo-3-ureidopropanoate + H2O  Malonate + Urea
      R10778 3-Oxo-3-ureidoisobutyrate + H2O  Methylmalonate + Urea
    3.5.1.96
      R00411 N-Succinyl-L-glutamate + H2O  L-Glutamate + Succinate
    3.5.1.97
      R09646 N-Acyl-L-homoserine lactone + H2O  L-Homoserine lactone + Carboxylate
    3.5.1.99
      R09536 Anandamide + H2O  Arachidonate + Ethanolamine
      R09537 Oleamide + H2O  (9Z)-Octadecenoic acid + Ammonia
    3.5.1.100
      R09647 (R)-Piperazine-2-carboxamide + H2O  (R)-Piperazine-2-carboxylate + Ammonia
      R09648 beta-Alaninamide + H2O  beta-Alanine + Ammonia
    3.5.1.101
      R09650 L-Prolinamide + H2O  L-Proline + Ammonia
      R09680 (S)-Piperidine-2-carboxamide + H2O  L-Pipecolate + Ammonia
      R09649 (S)-Piperazine-2-carboxamide + H2O  (S)-Piperazine-2-carboxylate + Ammonia
    3.5.1.102
      R09374 2-Amino-5-formylamino-6-(5-phospho-D-ribosylamino)pyrimidin-4(3H)-one + H2O  2,5-Diamino-6-(5-phospho-D-ribosylamino)pyrimidin-4(3H)-one + Formate
    3.5.1.103
      R09651 1-O-(2-Acetamido-2-deoxy-alpha-D-glucopyranosyl)-1D-myo-inositol + H2O  1-O-(2-Amino-2-deoxy-alpha-D-glucopyranosyl)-1D-myo-inositol + Acetate
    3.5.1.104
      R09721 Peptidoglycan(N-acetyl-D-glucosamine) + n H2O  Peptidoglycan-D-glucosamine + n Acetate
    3.5.1.105
      R11889 Chitobiose + H2O  N-Acetyl-beta-D-glucosaminyl-(1->4)-D-glucosamine + Acetate
    3.5.1.106
      R09126 N-Formylmaleamic acid + H2O  Maleamate + Formate
    3.5.1.107
      R03540 Maleic acid + Ammonia  Maleamate + H2O
    3.5.1.108
      R12926 UDP-3-O-[(3R)-3-hydroxyacyl]-N-acetyl-alpha-D-glucosamine + H2O  UDP-3-O-[(3R)-3-hydroxyacyl]-alpha-D-glucosamine + Acetate
      R04587 UDP-3-O-(3-hydroxytetradecanoyl)-N-acetylglucosamine + H2O  UDP-3-O-(3-hydroxytetradecanoyl)-D-glucosamine + Acetate
    3.5.1.110
      R07316 Carbamate  Ammonia + CO2
      R09980 Ureidoacrylate + H2O  Aminoacrylate + Carbamate
      R12623 Methylureidoacrylate + H2O  Methylaminoacrylate + CO2 + Ammonia
      R12624 Methylureidoacrylate + H2O  Methylaminoacrylate + Carbamate
      R12625 Ureidoacrylate + H2O  Aminoacrylate + CO2 + Ammonia
      R09947 (Z)-3-Ureidoacrylate peracid + H2O  (Z)-3-Peroxyaminoacrylate + Carbamate
      R09948 (Z)-3-Ureidoacrylate peracid + H2O  (Z)-3-Peroxyaminoacrylate + CO2 + Ammonia
      R09949 (Z)-2-Methylureidoacrylate peracid + H2O  (Z)-2-Methylperoxyaminoacrylate + Carbamate
      R09950 (Z)-2-Methylureidoacrylate peracid + H2O  (Z)-2-Methylperoxyaminoacrylate + CO2 + Ammonia
    3.5.1.111
      R00269 2-Oxoglutaramate + H2O  2-Oxoglutarate + Ammonia
    3.5.1.112
      R08895 2'-N-Acetylparomamine + H2O  Paromamine + Acetate
    3.5.1.113
      R08901 2'''-N-Acetyl-6'''-deamino-6'''-hydroxyneomycin C + H2O  6'''-Deamino-6'''-hydroxyneomycin C + Acetate
    3.5.1.114
      R10553 S-Substituted N-acetyl-L-cysteine + H2O  S-Substituted L-cysteine + Acetate
      R10621 N-Acyl-aromatic-L-amino acid + H2O  Aromatic amino acid + Carboxylate
    3.5.1.115
      R10617 Mycothiol S-conjugate + H2O  S-Substituted N-acetyl-L-cysteine + 1-O-(2-Amino-2-deoxy-alpha-D-glucopyranosyl)-1D-myo-inositol
    3.5.1.116
      R00469 (S)-Ureidoglycolate + H2O  Glyoxylate + 2 Ammonia + CO2
    3.5.1.117
      R10976 [N-(6-Aminohexanoyl)]n(n) + H2O  [N-(6-Aminohexanoyl)]n(n-x) + [N-(6-Aminohexanoyl)]n(x)
      R10978 6-Aminohexanoate cyclic oligomer + H2O  [N-(6-Aminohexanoyl)]n
      R10979 [N-(6-Aminohexanoyl)]n  N-(6-Aminohexanoyl)-6-aminohexanoate
    3.5.1.118
      R11021 gamma-L-Glutamyl-S-(hercyn-2-yl)-L-cysteine S-oxide + H2O  S-(Hercyn-2-yl)-L-cysteine S-oxide + L-Glutamate
    3.5.1.119
      R11209 [Prokaryotic ubiquitin-like protein]-L-glutamine + H2O  Prokaryotic ubiquitin-like protein + Ammonia
      R11208 Pupylated protein + H2O  Prokaryotic ubiquitin-like protein + Protein lysine
    3.5.1.121
      R11559 L-Asparaginyl-protein + H2O  L-Aspartyl-protein + Ammonia
    3.5.1.122
      R11560 L-Glutaminyl-peptide + H2O  L-Glutamyl-protein + Ammonia
    3.5.1.123
      R11561 N5-Phenyl-L-glutamine + H2O  L-Glutamate + Aniline
    3.5.1.124
      R11562 Protein Nomega-(1-hydroxy-2-oxopropyl)-L-arginine + H2O  Protein-L-arginine + Lactate
      R11563 Protein N6-(1-hydroxy-2-oxopropyl)-L-lysine + H2O  Protein lysine + Lactate
      R11564 Protein S-(1-hydroxy-2-oxopropyl)-L-cysteine + H2O  [Protein]-L-cysteine + Lactate
    3.5.1.125
      R09801 N(alpha)-Acetyl-L-2,4-diaminobutyrate + H2O  L-2,4-Diaminobutanoate + Acetate
      R13639 (2S,3S)-2-Acetamido-3-hydroxy-4-aminobutyrate + H2O  4-Amino-L-allothreonine + Acetate
    3.5.1.126
      R11617 Oxamate + H2O  Oxalate + Ammonia
    3.5.1.127
      R11622 Jasmonoyl-L-amino acid + H2O  (-)-Jasmonic acid + L-Amino acid
    3.5.1.128
      R12024 N-(4-Oxoglutaryl)-L-cysteinylglycine + H2O  2-Oxoglutarate + Cys-Gly
    3.5.1.129
      R12251 N5-(Cytidine 5'-diphosphoramidyl)-L-glutamine + H2O  Cytidine 5'-diphosphoramidate + L-Glutamate
    3.5.1.130
      R09779 LysW-gamma-L-lysine + H2O  L-Lysine + alpha-Aminoadipate carrier protein LysW
    3.5.1.131
      R12333 1-Carboxybiuret + H2O  Urea-1,3-dicarboxylate + Ammonia
    3.5.1.132
      R10933 LysW-L-ornithine + H2O  L-Ornithine + alpha-Aminoadipate carrier protein LysW
    3.5.1.133
      R12478 N-Acyl-L-glutamine + H2O  L-Glutamine + Carboxylate
    3.5.1.134
      R12513 (Indol-3-yl)acetyl-L-aspartate + H2O  Indole-3-acetate + L-Aspartate
    3.5.1.135
      R12635 N4-Acetylcytidine + H2O  Cytidine + Acetate
    3.5.1.136
      R12671 Chitobiose + H2O  beta-D-Glucosaminyl-(1->4)-N-acetyl-D-glucosamine + Acetate
    3.5.1.137
      R12942 N-Methyl carbamate ester + H2O  Alcohol + Methylamine + CO2
    3.5.1.139
      R07316 Carbamate  Ammonia + CO2
      R13625 Guanylurea + H2O  Guanidine + Ammonia + CO2
      R13627 Guanylurea + H2O  Guanidine + Carbamate
    3.5.1.140
      R13628 Carboxyguanidine + H2O  Urea-1-carboxylate + Ammonia
    3.5.1.141
      R05170 Methylenediurea + H2O  N-(Carboxyaminomethyl)urea + Ammonia
      R05171 N-(Carboxyaminomethyl)urea  N-(Aminomethyl)urea + CO2
      R05172 N-(Aminomethyl)urea + H2O  N-(Hydroxymethyl)urea + Ammonia
      R13629 Methylenediurea + 2 H2O  Urea + Formaldehyde + 2 Ammonia + CO2
      R13630 N-(Hydroxymethyl)urea  Urea + Formaldehyde
    3.5.1.-
      R00102 NAD+ + H2O  Nicotinamide + ADP-ribose
      R01918 Glutathionylspermidine + H2O  Glutathione + Spermidine
      R03096 (Indol-3-yl)acetamide + H2O  Indole-3-acetate + Ammonia
      R05168 N-Acetyl-D-galactosamine 6-phosphate + H2O  D-Galactosamine 6-phosphate + Acetate
      R06940 N-Cyclohexylformamide + H2O  Cyclohexylamine + Formate
      R07662 Undecaprenyl phosphate alpha-L-Ara4FN + H2O  Undecaprenyl phosphate alpha-L-Ara4N + Formate
      R07782 3,5-Dibromo-4-hydroxybenzamide + H2O  3,5-Dibromo-4-hydroxybenzoate + Ammonia
      R08249 N-Acetylisoniazid + H2O  Acetylhydrazine + Isonicotinic acid
      R08251 Isoniazid + H2O  Isonicotinic acid + Hydrazine
      R08350 Trypanothione + H2O  Glutathione + Glutathionylspermidine
      R08351 Homotrypanothione + H2O  Glutathione + Glutathionylaminopropylcadaverine
      R09983 Aminoacrylate + H2O  3-Oxopropanoate + Ammonia
      R10752 OA-6129 C + H2O  Deacetylepithienamycin F + Pantothenate
      R11283 2'''-N-Acetyl-6'''-deamino-6'''-hydroxyparomomycin II + H2O  6'''-Deamino-6'''-hydroxyparomomycin II + Acetate
      R11313 N-Formyl-4-amino-5-aminomethyl-2-methylpyrimidine + H2O  4-Amino-5-aminomethyl-2-methylpyrimidine + Formate
      R11903 Acetylhydrazine + H2O  Hydrazine + Acetate
      R13046 Poly[(1->4)-beta-D-glucuronosyl-(1->4)-N-acetyl-alpha-D-glucosaminyl] + H2O  Heparosan D-glucuronate + Acetate
      R13547 C23073 + H2O  8-Dehydroxythienamycin + Pantothenate
  3.5.2 In cyclic amides
    3.5.2.1
      R02139 Barbiturate + H2O  3-Oxo-3-ureidopropanoate
      R03870 5-Methylbarbiturate + 2 H2O  Methylmalonate + Urea
      R10777 5-Methylbarbiturate + H2O  3-Oxo-3-ureidoisobutyrate
    3.5.2.2
      R02269 5,6-Dihydrouracil + H2O  3-Ureidopropionate
      R03055 (R)-5,6-Dihydrothymine + H2O  (R)-3-Ureidoisobutyrate
      R08227 5,6-Dihydro-5-fluorouracil + H2O  alpha-Fluoro-beta-ureidopropionic acid
    3.5.2.3
      R01993 (S)-Dihydroorotate + H2O  N-Carbamoyl-L-aspartate
    3.5.2.4
      R02284 L-5-Carboxymethylhydantoin + H2O  N-Carbamoyl-L-aspartate
    3.5.2.5
      R02425 (S)-Allantoin + H2O  Allantoate
    3.5.2.6
      R03743 beta-Lactam + H2O  Substituted beta-amino acid
      R04318 Penicillin G + H2O  Benzylpenicilloic acid
      R06363 Penicillin + H2O  Penicilloic acid
    3.5.2.7
      R02288 4-Imidazolone-5-propanoate + H2O  N-Formimino-L-glutamate
    3.5.2.9
      R00251 ATP + 5-Oxoproline + 2 H2O  ADP + Orthophosphate + L-Glutamate
    3.5.2.10
      R01884 Creatinine + H2O  Creatine
    3.5.2.11
      R00463 L-Lysine 1,6-lactam + H2O  L-Lysine
    3.5.2.12
      R03448 1,8-Diazacyclotetradecane-2,9-dione + H2O  N-(6-Aminohexanoyl)-6-aminohexanoate
    3.5.2.13
      R03810 2,5-Dioxopiperazine + H2O  Glycylglycine
    3.5.2.14
      R03187 ATP + N-Methylhydantoin + 2 H2O  ADP + Orthophosphate + N-Carbamoylsarcosine
    3.5.2.15
      R12332 Cyanuric acid + H2O  1-Carboxybiuret
    3.5.2.16
      R05781 Maleimide + H2O  Maleamate
    3.5.2.17
      R06601 5-Hydroxyisourate + H2O  5-Hydroxy-2-oxo-4-ureido-2,5-dihydro-1H-imidazole-5-carboxylate
    3.5.2.18
      R07984 6-Oxo-1,4,5,6-tetrahydronicotinate + 2 H2O  2-Formylglutarate + Ammonia
    3.5.2.19
      R09657 Streptothricin F + H2O  Streptothricin F acid
    3.5.2.20
      R11181 Isatin + H2O  Isatinate
    3.5.2.-
      R02141 Xanthine + H2O  5-Ureido-4-imidazole carboxylate
      R04026 N-Formiminoglycine  Imidazolone + H2O
      R04214 N-Formimino-L-aspartate  4-Imidazolone-5-acetate + H2O
      R05356 epsilon-Caprolactam + H2O  6-Aminohexanoate
      R13636 Triuret + H2O  1-Carboxybiuret + Ammonia
  3.5.3 In linear amidines
    3.5.3.1
      R00551 L-Arginine + H2O  L-Ornithine + Urea
    3.5.3.2
      R00775 Guanidinoacetate + H2O  Glycine + Urea
    3.5.3.3
      R01566 Creatine + H2O  Sarcosine + Urea
    3.5.3.4
      R02422 Allantoate + H2O  (S)-Ureidoglycolate + Urea
    3.5.3.5
      R03188 N-Formimino-L-aspartate + H2O  N-Formyl-L-aspartate + Ammonia
      R06138 Amidine + H2O  Amide + Ammonia
    3.5.3.6
      R00552 L-Arginine + H2O  L-Citrulline + Ammonia
      R06138 Amidine + H2O  Amide + Ammonia
    3.5.3.7
      R01990 4-Guanidinobutanoate + H2O  4-Aminobutanoate + Urea
    3.5.3.8
      R02285 N-Formimino-L-glutamate + H2O  L-Glutamate + Formamide
    3.5.3.9
      R02423 Allantoate + H2O  (S)-Ureidoglycine + Ammonia + CO2
      R06138 Amidine + H2O  Amide + Ammonia
    3.5.3.10
      R02458 D-Arginine + H2O  D-Ornithine + Urea
    3.5.3.11
      R01157 Agmatine + H2O  Putrescine + Urea
    3.5.3.12
      R01416 Agmatine + H2O  N-Carbamoylputrescine + Ammonia
      R06138 Amidine + H2O  Amide + Ammonia
    3.5.3.13
      R02286 N-Formimino-L-glutamate + H2O  N-Formyl-L-glutamate + Ammonia
      R06138 Amidine + H2O  Amide + Ammonia
    3.5.3.14
      R00777 N-Amidino-L-aspartate + H2O  L-Aspartate + Urea
    3.5.3.15
      R02621 Protein-L-arginine + H2O  Protein L-citrulline + Ammonia
    3.5.3.16
      R01589 Methylguanidine + H2O  Methylamine + Urea
    3.5.3.17
      R00913 3-Guanidinopropanoate + H2O  beta-Alanine + Urea
    3.5.3.18
      R02513 NG,NG-Dimethyl-L-arginine + H2O  Dimethylamine + L-Citrulline
    3.5.3.20
      R01418 Agmatine + Urea  Arcaine + H2O
    3.5.3.22
      R05357 Guanidinoproclavaminic acid + H2O  Proclavaminic acid + Urea
    3.5.3.23
      R04189 N2-Succinyl-L-arginine + 2 H2O  N2-Succinyl-L-ornithine + CO2 + 2 Ammonia
    3.5.3.24
      R10347 N1-(3-Aminopropyl)agmatine + H2O  Spermidine + Urea
    3.5.3.25
      R10466 N(omega)-Hydroxyarginine + H2O  L-Ornithine + Hydroxyurea
    3.5.3.26
      R05554 (S)-Ureidoglycine + H2O  (S)-Ureidoglycolate + Ammonia
    3.5.3.27
      R13308 L-Arginine + 2 H2O  L-Ornithine + CO2 + 2 Ammonia
    3.5.3.-
      R04857 5-Ureido-4-imidazole carboxylate + H2O  5-Amino-4-imidazole carboxylate + Ammonia + CO2
  3.5.4 In cyclic amidines
    3.5.4.1
      R00974 Cytosine + H2O  Uracil + Ammonia
      R01411 5-Methylcytosine + H2O  Thymine + Ammonia
    3.5.4.2
      R01244 Adenine + H2O  Hypoxanthine + Ammonia
    3.5.4.3
      R01676 Guanine + H2O  Xanthine + Ammonia
    3.5.4.4
      R01560 Adenosine + H2O  Inosine + Ammonia
      R02556 Deoxyadenosine + H2O  Deoxyinosine + Ammonia
    3.5.4.5
      R01878 Cytidine + H2O  Uridine + Ammonia
      R02485 Deoxycytidine + H2O  Deoxyuridine + Ammonia
      R08221 5'-Deoxy-5-fluorocytidine + H2O  5'-Deoxy-5-fluorouridine + Ammonia
    3.5.4.6
      R00181 AMP + H2O  IMP + Ammonia
    3.5.4.7
      R00123 ADP + H2O  IDP + Ammonia
    3.5.4.8
      R04731 5-Aminoimidazole + H2O  Imidazolone + Ammonia
    3.5.4.9
      R01655 5,10-Methenyltetrahydrofolate + H2O  10-Formyltetrahydrofolate + H+
    3.5.4.10
      R01127 IMP + H2O  1-(5'-Phosphoribosyl)-5-formamido-4-imidazolecarboxamide
    3.5.4.11
      R02815 Pterin + H2O  2,4-Dihydroxypteridine + Ammonia
    3.5.4.12
      R01663 dCMP + H2O  dUMP + Ammonia
    3.5.4.13
      R02325 dCTP + H2O  dUTP + Ammonia
    3.5.4.15
      R02145 Guanosine + H2O  Xanthosine + Ammonia
    3.5.4.16
      R00424 GTP + H2O  7,8-Dihydroneopterin 3'-triphosphate + Formate
      R00428 GTP + H2O  Formamidopyrimidine nucleoside triphosphate
      R04639 7,8-Dihydroneopterin 3'-triphosphate + H2O  2,5-Diamino-6-(5'-triphosphoryl-3',4'-trihydroxy-2'-oxopentyl)-amino-4-oxopyrimidine
      R05046 Formamidopyrimidine nucleoside triphosphate + H2O  2,5-Diaminopyrimidine nucleoside triphosphate + Formate
      R05048 2,5-Diaminopyrimidine nucleoside triphosphate  2,5-Diamino-6-(5'-triphosphoryl-3',4'-trihydroxy-2'-oxopentyl)-amino-4-oxopyrimidine
    3.5.4.17
      R00088 ATP + H2O  ITP + Ammonia
      R00123 ADP + H2O  IDP + Ammonia
      R00181 AMP + H2O  IMP + Ammonia
    3.5.4.18
      R00088 ATP + H2O  ITP + Ammonia
    3.5.4.19
      R04037 Phosphoribosyl-AMP + H2O  5-(5-Phospho-D-ribosylaminoformimino)-1-(5-phosphoribosyl)-imidazole-4-carboxamide
    3.5.4.20
      R04641 1-(4-Amino-2-methylpyrimid-5-ylmethyl)-3-(beta-hydroxyethyl)-2-methylpyridinium bromide + H2O  1-(4-Hydroxy-2-methylpyrimid-5-ylmethyl)-3-(beta-hydroxyethyl)-2-methylpyridinium bromide + Ammonia
    3.5.4.21
      R02922 Creatinine + H2O  N-Methylhydantoin + Ammonia
    3.5.4.22
      R02280 1-Pyrroline-4-hydroxy-2-carboxylate + H2O  2,5-Dioxopentanoate + Ammonia
    3.5.4.23
      R03800 Blasticidin S + H2O  Deaminohydroxyblasticidin S + Ammonia
    3.5.4.24
      R02974 Sepiapterin + H2O  Xanthopterin-B2 + Ammonia
    3.5.4.25
      R00425 GTP + 4 H2O  Formate + 2,5-Diamino-6-(5-phospho-D-ribosylamino)pyrimidin-4(3H)-one + 2 Orthophosphate
    3.5.4.26
      R03459 2,5-Diamino-6-(5-phospho-D-ribosylamino)pyrimidin-4(3H)-one + H2O  5-Amino-6-(5'-phosphoribosylamino)uracil + Ammonia
    3.5.4.27
      R03464 5,10-Methenyltetrahydromethanopterin + H2O  5-Formyl-5,6,7,8-tetrahydromethanopterin + H+
    3.5.4.28
      R00193 S-Adenosyl-L-homocysteine + H2O  S-Inosyl-L-homocysteine + Ammonia
    3.5.4.29
      R07306 GTP + 3 H2O  2-Amino-5-formylamino-6-(5-phospho-D-ribosylamino)pyrimidin-4(3H)-one + 2 Orthophosphate
    3.5.4.30
      R07307 dCTP + 2 H2O  dUMP + Diphosphate + Ammonia
    3.5.4.31
      R09660 5'-Methylthioadenosine + H2O  5'-S-Methyl-5'-thioinosine + Ammonia
    3.5.4.32
      R09876 8-Oxoguanine + H2O  Urate + Ammonia
    3.5.4.33
      R10223 tRNA adenine + H2O  tRNA hypoxanthine + Ammonia
    3.5.4.34
      R10231 tRNA(Ala) adenine + H2O  tRNA(Ala) hypoxanthine + Ammonia
    3.5.4.35
      R10232 tRNA cytosine + H2O  tRNA uridine + Ammonia
    3.5.4.37
      R13080 Adenine in double-stranded RNA + H2O  Hypoxanthine in double-stranded RNA + Ammonia
    3.5.4.39
      R10348 GTP + H2O  7,8-Dihydroneopterin 2',3'-cyclic phosphate + Formate + Diphosphate
    3.5.4.40
      R10695 6-Amino-6-deoxyfutalosine + H2O  Futalosine + Ammonia
    3.5.4.41
      R11094 5'-Deoxyadenosine + H2O  5'-Deoxyinosine + Ammonia
    3.5.4.42
      R05560 N-Isopropylammelide + H2O  Cyanuric acid + Isopropylamine
      R06967 Ammelide + H2O  Cyanuric acid + Ammonia
    3.5.4.43
      R05559 Hydroxyatrazine + H2O  N-Isopropylammelide + Ethylamine
      R06966 2-Chloro-4-hydroxy-6-amino-1,3,5-triazine + H2O  Ammelide + Hydrochloric acid
    3.5.4.44
      R09800 Ectoine + H2O  N(alpha)-Acetyl-L-2,4-diaminobutyrate
      R13638 5-Hydroxyectoine + H2O  (2S,3S)-2-Acetamido-3-hydroxy-4-aminobutyrate
    3.5.4.45
      R06968 Melamine + H2O  Ammeline + Ammonia
      R06969 Ammeline + H2O  Ammelide + Ammonia
    3.5.4.46
      R11619 3',5'-Cyclic AMP + H2O  3',5'-Cyclic IMP + Ammonia
    3.5.4.-
      R05573 N-Ethylammelide + H2O  Cyanuric acid + Ethylamine
      R05574 Deisopropylhydroxyatrazine + H2O  N-Ethylammelide + Ammonia
      R06970 Cyromazine + H2O  N-Cyclopropylammeline + Ammonia
      R06971 N-Cyclopropylammeline + H2O  N-Cyclopropylammelide + Ammonia
      R06972 N-Cyclopropylammelide + H2O  Cyanuric acid + Cyclopropylamine
  3.5.5 In nitriles
    3.5.5.1
      R00540 Nitrile + 2 H2O  Carboxylate + Ammonia
      R01887 gamma-Amino-gamma-cyanobutanoate + 2 H2O  Glutamate + Ammonia
      R03093 3-Indoleacetonitrile + 2 H2O  Indole-3-acetate + Ammonia
      R03542 alpha-Aminopropiononitrile + 2 H2O  Alanine + Ammonia
      R05591 Benzonitrile + 2 H2O  Benzoate + Ammonia
      R07855 Phenylacetonitrile + 2 H2O  Phenylacetic acid + Ammonia
    3.5.5.2
      R03593 Ricinine + 2 H2O  3-Carboxy-4-methoxy-N-methyl-2-pyridone + Ammonia
      R00540 Nitrile + 2 H2O  Carboxylate + Ammonia
    3.5.5.4
      R00485 L-Asparagine + H2O  L-Aspartate + Ammonia
      R00486 3-Cyano-L-alanine + 2 H2O  L-Aspartate + Ammonia
      R01267 L-Asparagine  3-Cyano-L-alanine + H2O
    3.5.5.5
      R04140 4-Chlorophenylacetonitrile + 2 H2O  4-Chlorophenylacetate + Ammonia
      R00540 Nitrile + 2 H2O  Carboxylate + Ammonia
    3.5.5.6
      R04349 Bromoxynil + 2 H2O  3,5-Dibromo-4-hydroxybenzoate + Ammonia
    3.5.5.7
      R00540 Nitrile + 2 H2O  Carboxylate + Ammonia
      R05358 Acrylonitrile + 2 H2O  Acrylic acid + Ammonia
    3.5.5.8
      R05780 Thiocyanate + 2 H2O  Carbonyl sulfide + Ammonia + HO-
    3.5.5.-
      R00152 Hydrogen cyanide + 2 H2O  Ammonia + Formate
  3.5.99 In other compounds
    3.5.99.1

The hierarchy described above: Enzymatic Reactions
KEGG BRITE hierarchy br08201
